Acetoin degradation in Staphylococcus xylosus

Class: Ketone degradation

Member: NAD-independent protein lysine deacetylase, gene acuC, UniProt Q56195, EC 3.5.1.-
  N(6)-acetyl-L-lysyl-[protein] + H2O = L-lysyl-[protein] + acetate [RHEA:58108]
